A mathematical model

Component EGF
  values: EGF = 30
Component pro_EGFR
  values: pro_EGFR = 68190.2
Component EGFR
  values: EGFR = 68190.2
  d(EGFR)/dtime = k2_EGF_EGFR * EGF_EGFR + EGFR_turnover * (pro_EGFR - EGFR) - k1_EGF_EGFR * EGF * EGFR
Component EGF_EGFR
  values: EGF_EGFR = 0
  d(EGF_EGFR)/dtime = k1_EGF_EGFR * EGF * EGFR - (k2_EGF_EGFR * EGF_EGFR + k1_EGFR_phosphorylation * EGF_EGFR)
Component pEGFR
  values: pEGFR = 0
  d(pEGFR)/dtime = k1_EGFR_phosphorylation * EGF_EGFR + k1_Akt_phosphorylation * pEGFR_Akt + k2_pEGFR_Akt * pEGFR_Akt - (k1_pEGFR_degradation * pEGFR + k1_pEGFR_Akt * pEGFR * Akt)
Component pEGFR_Akt
  values: pEGFR_Akt = 0
  d(pEGFR_Akt)/dtime = k1_pEGFR_Akt * pEGFR * Akt - (k2_pEGFR_Akt * pEGFR_Akt + k1_Akt_phosphorylation * pEGFR_Akt)
Component Akt
  values: Akt = 0.043309
  d(Akt)/dtime = k2_pEGFR_Akt * pEGFR_Akt + k1_pAkt_dephosphorylation * pAkt - k1_pEGFR_Akt * pEGFR * Akt
Component pAkt
  values: pAkt = 0
  d(pAkt)/dtime = k1_Akt_phosphorylation * pEGFR_Akt + k2_pAkt_S6 * pAkt_S6 + k1_S6_phosphorylation * pAkt_S6 - (k1_pAkt_dephosphorylation * pAkt + k1_pAkt_S6 * pAkt * S6)
Component pAkt_S6
  values: pAkt_S6 = 0
  d(pAkt_S6)/dtime = k1_pAkt_S6 * pAkt * S6 - (k2_pAkt_S6 * pAkt_S6 + k1_S6_phosphorylation * pAkt_S6)
Component S6
  values: S6 = 3.54317
  d(S6)/dtime = k2_pAkt_S6 * pAkt_S6 + k1_pS6_dephosphorylation * pS6 - k1_pAkt_S6 * pAkt * S6
Component pS6
  values: pS6 = 0
  d(pS6)/dtime = k1_S6_phosphorylation * pAkt_S6 - k1_pS6_dephosphorylation * pS6
Component pEGFR_total
  values: pEGFR_scalefactor = 0.000181735
  pEGFR_total = (pEGFR + pEGFR_Akt) * pEGFR_scalefactor
Component pAkt_total
  values: pAkt_scalefactor = 60.0588
  pAkt_total = (pAkt + pAkt_S6) * pAkt_scalefactor
Component pS6_total
  values: pS6_scalefactor = 49886.2
  pS6_total = pS6 * pS6_scalefactor
Component model_parameters
  values: k2_EGF_EGFR = 0.040749 first order rate constant, k1_EGF_EGFR = 0.00673816 first order rate constant, EGFR_turnover = 0.000106386 first order rate constant, k1_S6_phosphorylation = 0.00121498 first order rate constant, k1_pS6_dephosphorylation = 0.00113102 first order rate constant, k1_pAkt_S6 = 2.10189e-06 first order rate constant, k2_pAkt_S6 = 5.1794e-15 first order rate constant, k1_Akt_phosphorylation = 0.0305684 first order rate constant, k1_pAkt_dephosphorylation = 0.0327962 first order rate constant, k1_pEGFR_Akt = 1.5543e-05 first order rate constant, k2_pEGFR_Akt = 0.00517473 first order rate constant, k1_pEGFR_degradation = 0.0997194 first order rate constant, k1_EGFR_phosphorylation = 0.0192391 first order rate constant

This is Decoupling of receptor and downstream signals in the Akt pathway by its low-pass filter characteristics (CellML model, repository ModelEngineering/ExplorerSB).

Publication: PMID 20664065

This CellML represents the EGF-dependent Akt Pathway model from the original publication (EGF has been set to 30). The model runs in both COR and OpenCell to replicate the published results. The units have been checked and they are consistent.
ABSTRACT: In cellular signal transduction, the information in an external stimulus is encoded in temporal patterns in the activities of signaling molecules; for example, pulses of a stimulus may produce an increasing response or may produce pulsatile responses in the signaling molecules. Here, we show how the Akt pathway, which is involved in cell growth, specifically transmits temporal information contained in upstream signals to downstream effectors. We modeled the epidermal growth factor (EGF)-dependent Akt pathway in PC12 cells on the basis of experimental results. We obtained counterintuitive results indicating that the sizes of the peak amplitudes of receptor and downstream effector phosphorylation were decoupled; weak, sustained EGF receptor (EGFR) phosphorylation, rather than strong, transient phosphorylation, strongly induced phosphorylation of the ribosomal protein S6, a molecule downstream of Akt. Using frequency response analysis, we found that a three-component Akt pathway exhibited the property of a low-pass filter and that this property could explain decoupling of the peak amplitudes of receptor phosphorylation and that of downstream effectors. Furthermore, we found that lapatinib, an EGFR inhibitor used as an anticancer drug, converted strong, transient Akt phosphorylation into weak, sustained Akt phosphorylation, and, because of the low-pass filter characteristics of the Akt pathway, this led to stronger S6 phosphorylation than occurred in the absence of the inhibitor. Thus, an EGFR inhibitor can potentially act as a downstream activator of some effectors.
The original paper reference is cited below:
Decoupling of receptor and downstream signals in the Akt pathway by its low-pass filter characteristics, Fujita KA, Toyoshima Y, Uda S, Ozaki Y, Kubota H, and Kuroda S, 2009, Science Signaling, 3, issue 132. PubMed ID: 20664065